BAY 58-2667
Rattus norvegicus, Comparative Toxicogenomics Database, MeSH C480588

BAY 58-2667 binds to protein:
- Gucy1b1 (PMID 19466990)

Interactions in context:
- 1H-(1,2,4)oxadiazolo(4,3-a)quinoxalin-1-one promotes the reaction [BAY 58-2667 results in increased activity of [GUCY1A1 protein binds to GUCY1B1 protein]] (PMID 19466990)
- BAY 58-2667 inhibits the reaction [1H-(1,2,4)oxadiazolo(4,3-a)quinoxalin-1-one results in increased degradation of GUCY1A1 protein] (PMID 19466990)
- BAY 58-2667 inhibits the reaction [Heme deficiency results in decreased activity of [GUCY1A1 protein binds to GUCY1B1 protein]] (PMID 19466990)
- BAY 58-2667 results in increased activity of [GUCY1A1 protein binds to GUCY1B1 protein] (PMID 19466990)
- zinc protoporphyrin inhibits the reaction [BAY 58-2667 inhibits the reaction [Heme deficiency results in decreased activity of [GUCY1A1 protein binds to GUCY1B1 protein]]] (PMID 19466990)
- 5-chloro-2-(5-chlorothiophene-2-sulfonylamino)-N-(4-(morpholine-4-sulfonyl)phenyl)benzamide inhibits the reaction [BAY 58-2667 binds to GUCY1B1 protein] (PMID 19466990)
- zinc protoporphyrin inhibits the reaction [BAY 58-2667 binds to GUCY1B1 protein] (PMID 19466990)
- BAY 58-2667 inhibits the reaction [Isoproterenol results in increased expression of PTGS2 mRNA] (PMID 19667237)
- BAY 58-2667 inhibits the reaction [Isoproterenol results in increased expression of TGFB1 mRNA] (PMID 19667237)
